Curated chemical-gene interactions, Comparative Toxicogenomics Database
Organism: Homo sapiens

The compound metabolite results in decreased secretion of protein:
- IFNG, IL10, IL2 (PMID 20659491)

The compound metabolite results in increased expression of protein:
- IL2RB, IL2RG (PMID 20659491)

The compound metabolite results in increased phosphorylation of protein:
- MAPK1, MAPK3 (PMID 20659491)

The compound metabolite results in decreased phosphorylation of protein:
- STAT5A, STAT5B (PMID 20659491)

The compound metabolite affects the phosphorylation of protein:
- SOCS3 (PMID 20659491)

Interactions in context:
- the compound metabolite results in decreased expression of and results in decreased activity of IL2RA protein (PMID 20659491)
- the compound metabolite affects the phosphorylation of and results in increased expression of SOCS3 protein (PMID 20659491)

Compound: Organothiophosphates (MeSH D063086)
